Pathway figure: Possible therapeutic targets in MS
Paper: Kynurenines and Multiple Sclerosis: The Dialogue between the Immune System and the Central Nervous System. Cecilia Rajda, et al. Int J Mol Sci. 2015 Aug;16(8):18270-18282. PMC4581244, F2

Caption: Possible therapeutic targets in MS. Possible therapeutic targets in the kynurenine pathway—the figure displays the future drug candidates which are influencing the kynurenine pathway (molecules indicated in the frames) or have structural similarities (represented in dashed line boxes) with kynurenine metabolites.
